Pathway figure: CoF2 NN preparation and their mechanism of action in catalytic metalloimmunotherapy
Paper: Leveraging the crosstalk between cGAS-STING and pyroptosis by nanomedicine to enhance antitumor immunity. Yumin Wang, et al. J Nanobiotechnology. 2026;24(NA). PMC13227771, F17
Possible Homo sapiens genes, matched automatically to the figure's text: CGAS, IRF3, GSDME, HMGB1

Caption: Schematic illustration of CoF2 NN preparation and their mechanism of action in catalytic metalloimmunotherapy. The CoF2 NNs were prepared via high-temperature thermal decomposition and functionalized with DSPE-PEG5000. The therapeutic mechanism operates through a dual action: firstly, the NNs act as an intrinsic pyroptosis inducer by activating the caspase-1/GSDMD pathway and causing mitochondrial damage, the latter of which releases mtDNA to initiate the cGAS-STING pathway. Secondly, the CoF2 NNs-generated ROS under H2O2 and ultrasound irradiation further amplify both pyroptosis and cGAS-STING activation. This coordinated cascade stimulates a potent immune response that, when combined with αPD-1, suppresses distal tumor growth and validates the strategy of catalytic metalloimmunotherapy
